Organism: Homo sapiens
Source: UniProt tissue, tissue

Members (2):
1. PLA2G10, PLA2G3

Category: Neuronal fibers